Ctnnal1 (MGI:MGI:1859649)
GO-CAM causal activity model. Organism: Mus musculus.

Annotated activities:
- Ctnnal1 acts causally upstream of or within Rho protein signal transduction [sequence orthology: GO_REF:0000008]
Other statements:
- Ctnnal1 (located in cytosol) [sequence orthology: GO_REF:0000008]